Deptropine H1-Antihistamine Action (SMP0062883, PW063840)

Organism: Homo sapiens
Category: Metabolite Pathway / Drug Action

Reactions:
1. Transport: Calcium [Endoplasmic Reticulum] => Calcium [Cytoplasm]; transporter: Inositol 1,4,5-trisphosphate receptor type 1 (ITPR1)
2. Histamine H1 receptor (Homo sapiens)_Gαq (Homo sapiens)_Guanosine diphosphate_Gβγ (Homo sapiens) (HRH1, GNAQ, GNB1, GNG2) => Histamine_Histamine H1 receptor (Homo sapiens) (HRH1) + Guanosine triphosphate_Gαq (Homo sapiens) (GNAQ) + Gβγ (GNB1, GNG2); in Cell Membrane
3. Water + phosphatidylinositol 4,5-bisphosphate => 1,2-diacyl-sn-glycerol + Inositol 1,4,5-trisphosphate; enzyme: 1-phosphatidylinositol 4,5-bisphosphate phosphodiesterase beta-1 (PLCB1); in Cell Membrane

Regulation:
[Guanosine triphosphate:Gαq] activates (+) Phospholipase C, beta 1
Histamine activates (+) [Histamine H1 receptor:Gαq:Guanosine diphosphate:Gβγ]
1,2-Diacyl-sn-glycerol activates (+) protein kinase C beta
Inositol 1,4,5-trisphosphate activates (+) Inositol 1,4,5-trisphosphate receptor type 1 (ITPR1)
protein kinase C beta activates (+) Nuclear factor NF-kappa-B p105 subunit (NFKB1)
Calcium activates (+) protein kinase C beta
Deptropine inhibits (-) [Histamine:Histamine H1 receptor]

Linked pathways:
Mast Cells Release Histamine via Histamine

Proteins:
Gβ (GNB1, P62873); Protein kinase C beta type (PRKCB, P05771); Inositol 1,4,5-trisphosphate receptor type 1 (ITPR1, Q14643); Guanine nucleotide-binding protein G(q) subunit alpha (GNAQ, P50148); 1-phosphatidylinositol 4,5-bisphosphate phosphodiesterase beta-1 (PLCB1, Q9NQ66); Gγ (GNG2, P59768); Nuclear factor NF-kappa-B p105 subunit (NFKB1, P19838); Histamine H1 receptor (HRH1, P35367)

Metabolites:
1,2-diacyl-sn-glycerol; Calcium; Deptropine; Guanosine diphosphate; Guanosine triphosphate; Histamine; Inositol 1,4,5-trisphosphate; Water; phosphatidylinositol 4,5-bisphosphate

Description:
Deptropine is a tricyclic H1-antihistamine. H1-antihistamines interfere with the agonist action of histamine at the H1 receptor and are administered to attenuate inflammatory process in order to treat conditions such as allergic rhinitis, allergic conjunctivitis, and urticaria. Reducing the activity of the NF-κB immune response transcription factor through the phospholipase C and the phosphatidylinositol (PIP2) signalling pathways also decreases antigen presentation and the expression of pro-inflammatory cytokines, cell adhesion molecules, and chemotactic factors. Furthermore, lowering calcium ion concentration leads to increased mast cell stability which reduces further histamine release. First-generation antihistamines readily cross the blood-brain barrier and cause sedation and other adverse central nervous system (CNS) effects (e.g. nervousness and insomnia). Second-generation antihistamines are more selective for H1-receptors of the peripheral nervous system (PNS) and do not cross the blood-brain barrier. Consequently, these newer drugs elicit fewer adverse drug reactions.

References:
PMID 22035879, PMID 7913608, PMID 2174351, PMID 4883647, PMID 11118617, PMID 10760467, PMID 9628581, PMID 27108799, PMID 3095147, PMID 16710414, PMID 10833460, PMID 17974005